Regulon: UraR regulon
Organism: Ralstonia eutropha JMP134
Source: RegPrecise 3
Regulator type: Transcription factor
Size: 6 genes in 3 operons
Method: comparative genomics reconstruction; positions are relative to the first gene's start codon
Biological process: Pyrimidine utilization
Effector: Uracil
Regulator family: GntR/Others
Regulator locus tag: Reut_A2435
Regulog: UraR - Ralstonia

Regulated operons:
Operon pucM
  Sites: ATTGTTGACAAT at -236 (score 5.2); ATTGTCAACAAA at -204 (score 5.2)
  pucM (Reut_A2434): 5-hydroxyisourate hydrolase (HIUHase)
Operon atzB
  Site: TTTGTGGACATC at -1 (score 3.4)
  atzB (Reut_A1294): Guanine deaminase (EC 3.5.4.3); Hydroxydechloroatrazine ethylaminohydrolase (EC 3.5.99.3)
Operon uraR-pbuT-COG0726-uraO
  Sites: TTTGTTGACAAT at -146 (score 5.2); ATTGTCAACAAT at -114 (score 5.2)
  uraR (Reut_A2435): Predicted transcriptional regulator for pyrimidine utilization, GntR family
  pbuT (Reut_A2436): Xanthine/uracil permease
  COG0726 (Reut_A2437): putative polysaccharide deacetylase family protein
  uraO (Reut_A2438): Urate oxidase (EC 1.7.3.3)
